Left side:
- 20-oxo-(5Z,8Z,11Z,14Z)-eicosatetraenoate [20-oxoarachidonate]: CHEBI:76645; formula C20H29O3, charge -1; SMILES O=CCCCC/C=C\C/C=C\C/C=C\C/C=C\CCCC(=O)[O-]
- NAD(+) [NAD(1−)]: CHEBI:57540; formula C21H26N7O14P2, charge -1; SMILES NC(=O)c1ccc[n+]([C@@H]2O[C@H](COP(=O)([O-])OP(=O)([O-])OC[C@H]3O[C@@H](n4cnc5c(N)ncnc54)[C@H](O)[C@@H]3O)[C@@H](O)[C@H]2O)c1
- H2O [water]: CHEBI:15377; formula H2O, charge 0; SMILES O
Right side:
- (5Z,8Z,11Z,14Z)-eicosatetraenedioate [(5Z,8Z,11Z,14Z)-icosatetraenedioate]: CHEBI:76647; formula C20H28O4, charge -2; SMILES O=C([O-])CCC/C=C\C/C=C\C/C=C\C/C=C\CCCCC(=O)[O-]
- NADH [NADH(2−)]: CHEBI:57945; formula C21H27N7O14P2, charge -2; SMILES NC(=O)C1=CN([C@@H]2O[C@H](COP(=O)([O-])OP(=O)([O-])OC[C@H]3O[C@@H](n4cnc5c(N)ncnc54)[C@H](O)[C@@H]3O)[C@@H](O)[C@H]2O)C=CC1
- 2 x H(+) [hydron]: CHEBI:15378; formula H, charge 1; SMILES [H+]
Reaction SMILES (left to right): [H]C(=O)CCCC/C=C\C/C=C\C/C=C\C/C=C\CCCC(=O)[O-].NC(=O)C1=CC=C[N+]([C@@H]2O[C@H](COP(=O)([O-])OP(=O)([O-])OC[C@H]3O[C@@H](N4C=NC5=C4N=CN=C5N)[C@H](O)[C@@H]3O)[C@@H](O)[C@H]2O)=C1.[H]O[H]>>O=C([O-])CCC/C=C\C/C=C\C/C=C\C/C=C\CCCCC(=O)[O-].NC(=O)C1=CN([C@@H]2O[C@H](COP(=O)([O-])OP(=O)([O-])OC[C@H]3O[C@@H](N4C=NC5=C4N=CN=C5N)[C@H](O)[C@@H]3O)[C@@H](O)[C@H]2O)C=CC1.[H+].[H+]
Status: approved, chemically balanced.

Enzymes curated in Swiss-Prot (10 proteins, 7 organisms):
- Homo sapiens (Human): ADH4, All-trans-retinol dehydrogenase [NAD(+)] ADH4 (P08319; physiological direction left-to-right; experimental; PMID:16081420); ADH5, Alcohol dehydrogenase class-3 (P11766; physiological direction left-to-right; experimental; PMID:16081420)
- Mus musculus (Mouse): Adh5, Alcohol dehydrogenase class-3 (P28474; physiological direction left-to-right; by similarity); Adh4, All-trans-retinol dehydrogenase [NAD(+)] ADH4 (Q9QYY9; physiological direction left-to-right; experimental; PMID:16081420)
- Bos taurus (Bovine): ADH5, Alcohol dehydrogenase class-3 (Q3ZC42; physiological direction left-to-right; by similarity)
- Equus caballus (Horse): ADH5, Alcohol dehydrogenase class-3 (P19854; physiological direction left-to-right; by similarity)
- Oryctolagus cuniculus (Rabbit): ADH5, Alcohol dehydrogenase class-3 (O19053; physiological direction left-to-right; by similarity)
- Rattus norvegicus (Rat): Adh5, Alcohol dehydrogenase class-3 (P12711; physiological direction left-to-right; by similarity); Adh4, All-trans-retinol dehydrogenase [NAD(+)] ADH4 (Q64563; physiological direction left-to-right; by similarity)
- Struthio camelus (Common ostrich): ADH4, All-trans-retinol dehydrogenase [NAD(+)] ADH4 (P80468; physiological direction left-to-right; by similarity)

Literature: PMID:16081420

These participants make up RHEA:39803: 20-oxo-(5Z,8Z,11Z,14Z)-eicosatetraenoate + NAD(+) + H2O = (5Z,8Z,11Z,14Z)-eicosatetraenedioate + NADH + 2 H(+)
Gene Ontology function: GO:0050061 long-chain fatty aldehyde dehydrogenase (NAD+) activity
Specific form of: a long-chain fatty aldehyde + NAD(+) + H2O = a long-chain fatty acid + NADH + 2 H(+) (RHEA:10652)
